Left side:
- (S)-lactate (outside): CHEBI:16651; formula C3H5O3, charge -1; SMILES C[C@H](O)C(=O)[O-]
- 2 x Na(+) [sodium(1+)] (outside): CHEBI:29101; formula Na, charge 1; SMILES [Na+]
Right side:
- (S)-lactate (inside): CHEBI:16651; formula C3H5O3, charge -1; SMILES C[C@H](O)C(=O)[O-]
- 2 x Na(+) [sodium(1+)] (inside): CHEBI:29101; formula Na, charge 1; SMILES [Na+]
Reaction SMILES (left to right): C[C@H](O)C(=O)[O-].[Na+].[Na+]>>C[C@H](O)C(=O)[O-].[Na+].[Na+]
Status: approved, transport across a membrane, chemically balanced.

Enzymes curated in Swiss-Prot (5 proteins, 5 organisms):
- Danio rerio (Zebrafish) (Brachydanio rerio): slc5a8, Sodium-coupled monocarboxylate transporter 1 (Q3ZMH1; experimental; PMID:17255103)
- Homo sapiens (Human): SLC5A8, Sodium-coupled monocarboxylate transporter 1 (Q8N695; experimental; PMID:14966140, PMID:15090606, PMID:16805814, PMID:17526579, PMID:38650461)
- Mus musculus (Mouse): Slc5a8, Sodium-coupled monocarboxylate transporter 1 (Q8BYF6; experimental; PMID:15322102)
- Xenopus laevis (African clawed frog): slc5a8, Sodium-coupled monocarboxylate transporter 1 (Q7SYH5; by similarity)
- Xenopus tropicalis (Western clawed frog) (Silurana tropicalis): slc5a8, Sodium-coupled monocarboxylate transporter 1 (Q5BL81; by similarity)

Literature: PMID:14966140, PMID:15322102, PMID:17255103, PMID:17526579

These participants make up RHEA:72935: (S)-lactate(out) + 2 Na(+)(out) = (S)-lactate(in) + 2 Na(+)(in)
